Organism: Homo sapiens
Source: DisGeNet, disease

Members (2):
1. GABRA4, GABRB1

Category: Schizoaffective disorder, bipolar type